Reaction catalysed:
- 2 caldariellaquinol + O2 + n H(+)(in) = 2 caldariellaquinone + 2 H2O + n H(+)(out)
Rhea reactions: 2 caldariellaquinol + O2 + n H(+)(in) = 2 caldariellaquinone + 2 H2O + n H(+)(out) (RHEA:36831)

This is EC 7.1.1.4, caldariellaquinol oxidase (H(+)-transporting).
Other names: aa3 quinol oxidase; aa3-type quinol oxidase; cytochrome aa3; cytochrome aa3-type oxidase; terminal quinol oxidase
Class: Translocases (EC 7.-.-.-) > Catalysing the translocation of hydrons (EC 7.1.-.-) > Hydron translocation or charge separation linked to oxidoreductase reactions (EC 7.1.1.-)
Comments:
- The enzyme from thermophilic archaea is part of the terminal oxidase and catalyzes the reduction of O2 to water, accompanied by the extrusion of protons across the cytoplasmic membrane.
- Formerly EC 1.10.3.13.
